Candidate Homo sapiens genes, from OCR of the figure and alias matching: SOCS3, IRS1, IRS2, TRADD, BAD, BAX, CD36

Caption: Mechanistic link between MASLD and the development of type 2 diabetes mellitus (T2DM). The figure illustrates the molecular links between MASLD and T2DM through adipose inflammation, β-cell apoptosis, and muscle insulin resistance. In MASLD, inflamed adipose tissue releases excess free fatty acids (FFAs) and pro-inflammatory cytokines (e.g., TNF-α, IL-6, resistin) while adiponectin levels decline. TNF-α activates the IKKβ/NF-κB and SOCS3 pathways, promoting insulin resistance in adipocytes. It also induces β-cell apoptosis via TRADD/JNK signaling and mitochondrial cytochrome c-mediated caspase activation, reducing insulin secretion. Simultaneously, FFAs and cytokines impair skeletal muscle insulin sensitivity by inhibiting fatty acid oxidation and the translocation of GLUT4, leading to decreased glucose uptake and contributing to systemic insulin resistance and the progression of T2DM
Paper: Metabolic dysfunction associated fatty liver disease and type 2 diabetes: pathophysiological links, epidemiological trends, and clinical implications. Mohammad Sarif Mohiuddin, et al. Front Endocrinol (Lausanne). 2025;16(NA). PMC12597808, F2
Pathway figure: Mechanistic link between MASLD and the development of type 2 diabetes mellitus (T2DM)
